Pathway: protein lipoylation via endogenous pathway
Organism: Baumannia cicadellinicola subsp. Homalodisca coagulata

Class: Protein modification

Sub-pathway: protein N(6)-(lipoyl)lysine from octanoyl-[acyl-carrier-protein]
Step 1 of 2: Octanoyltransferase, gene lipB (BCI_0237), UniProt Q1LTM4, EC 2.3.1.181
  octanoyl-[ACP] + L-lysyl-[protein] = N(6)-octanoyl-L-lysyl-[protein] + holo-[ACP] + H(+) [RHEA:17665]
  Location: Cytoplasm
  Function: Catalyzes the transfer of endogenously produced octanoic acid from octanoyl-acyl-carrier-protein onto the lipoyl domains of lipoate-dependent enzymes. Lipoyl-ACP can also act as a substrate although octanoyl-ACP is likely to be the physiological substrate.
  Evidence for the pathway: by sequence model
Step 2 of 2: Lipoyl synthase, gene lipA (BCI_0238), UniProt Q1LTM3, EC 2.8.1.8
  [[Fe-S] cluster scaffold protein carrying a second [4Fe-4S](2+) cluster] + N(6)-octanoyl-L-lysyl-[protein] + 2 oxidized [2Fe-2S]-[ferredoxin] + 2 S-adenosyl-L-methionine + 4 H(+) = [[Fe-S] cluster scaffold protein] + N(6)-[(R)-dihydrolipoyl]-L-lysyl-[protein] + 4 Fe(3+) + 2 hydrogen sulfide + 2 5'-deoxyadenosine + 2 L-methionine + 2 reduced [2Fe-2S]-[ferredoxin] [RHEA:16585]
  Cofactors: [4Fe-4S] cluster
  Location: Cytoplasm
  Evidence for the pathway: by sequence model
